Pathway figure: Galantamine-memantine combination superior to donepezil-memantine combination in Alzheimer’s disease: critical dissection with an emphasis on kynurenic acid and mismatch negativity
Paper: Galantamine-memantine combination superior to donepezil-memantine combination in Alzheimer’s disease: critical dissection with an emphasis on kynurenic acid and mismatch negativity. Maju Mathew Koola, et al. J Geriatr Care Res. 2018;5(2):57-67. PMC6457262, F1
Possible Homo sapiens genes, matched automatically to the figure's text: KMO, ACMSD, QPRT

Caption: In the kynurenine pathway, tryptophan 2,3-dioxygenase and indoleamine 2,3-dioxygenase convert tryptophan into N-formyl-L-kynurenine, which is further metabolized to L-kynurenine by formamidase. L-kynurenine is metabolized into kynurenic acid (KYNA) and quinolinic acid along distinct pathways within the brain due to their reliance on the respective kynurenine aminotransferase and kynurenine 3-hydroxylase enzymes. KYNA has inhibitory action on α7 nicotinic and NMDA receptors. Galantamine and memantine cross the blood-brain barrier and would target α7 nicotinic and NMDA receptors, thereby counteracting tire effects of KYNA.
